A compound

Properties
  Formula: C15H14N4O2
  Exact mass: 282.1117
  Mol weight: 282.2973

Pathways
  Chemical carcinogenesis - DNA adducts (map05204)

Networks
  DNA adduct formation (cancer) (nt06250)

The compound described above: 2-Acetoxyamino-1-methyl-6-phenylimidazo[4,5-b]pyridine
KEGG compound C20287
Also called: N-Acetoxy-PhIP

Cross-references
  CAS: 142784-27-8
  PubChem: 163312027
  ChEBI: 138825
